Regulon: UriR regulon
Species: Listeria welshimeri serovar 6b str. SLCC5334
Database: RegPrecise 3
Biological process: Nucleoside utilization
Effector: Pyrimidine nucleoside
Regulator family: LacI
Regulator locus tag: lwe2014
Regulog: UriR - Listeriaceae
Regulator type: Transcription factor
Size: 1 genes in 1 operons
Method: comparative genomics reconstruction; positions are relative to the first gene's start codon

Regulated operons:
Operon pdp
  Site: TTAGTAAAACGGTTTACTTA at -89 (score 7.1)
  pdp (lwe2013): Pyrimidine-nucleoside phosphorylase (EC 2.4.2.2)
